A KEGG ortholog group

## Functional classification
KEGG Orthology (KO) > Brite Hierarchies > Protein families: genetic information processing > Transcription factors
Transcription factors > Prokaryotic type > Helix-turn-helix > GntR family

Name of this ortholog: GntR family transcriptional regulator, rspAB operon transcriptional repressor
KEGG ortholog K22293
Symbol: rspR

## Genes in model organisms
Escherichia coli K-12 MG1655: rspR

## Cross-references
COG: COG1802

## References
Sakihama Y et al. YdfH identified as a repressor of rspA by the use of reduced genome Escherichia coli MGF-01. Biosci Biotechnol Biochem 76:1688-93 (2012) PMID:22972332
